Automatic matches of the figure's words to Homo sapiens gene names (unchecked): IL3, MTOR, ULK1, ULK2, TSC2, TSC1

Caption: The PI3K/AKT/mTOR pathway, activated by nutrients and growth factors, leads to downregulation of autophagy. On the other hand, the LKB1/AMPK/ULK pathway leads to upregulation of autophagy due to metabolic stressors.
Paper: Autophagy and Tumorigenesis. Michael Rangel, et al. FEBS J. ;289(22):7177-7198. PMC8761221, F1
Pathway figure: Autophagy regulatory pathways
